dl-Camphor
KEGG compound C18369
Also called: Camphor

## Properties
- Formula: C10H16O
- Exact mass: 152.1201
- Mol weight: 152.23

## Classification
- Phytochemical compounds > Terpenoids > Monoterpenoids (C10) > Cyclic monoterpenes

## Comment
- Same as: D00098

## Cross-references
- CAS: 76-22-2
- PubChem: 124489043
- KNApSAcK: C00000135 C00000819
